Kinetic measurements of one enzymatic reaction
Campylobacter jejuni: glutamine kinase (EC 2.7.3.13), Cj1418c (Q0P8J6).
  - forward direction; cofactor Mg2+; recombinant; pH 8, 30 °C; kcat 2.5 ± 0.3 s^-1, concentration(L-Glutamine) 5e-05 to 0.008 M, concentration(ATP) 0.01 M, kcat/Km(L-Glutamine) 3900 ± 800 M^-1 s^-1, concentration(unknown compound) 1e-07 M, concentration(Mg2+) 0.011 M, Km(L-Glutamine) 0.00064 ± 6e-05 M
  - forward direction; cofactor Mg2+; recombinant; pH 8, 30 °C; kcat 2.5 ± 0.3 s^-1, kcat/Km(ATP) 7400 ± 1700 M^-1 s^-1, concentration(L-Glutamine) 0.01 M, concentration(ATP) 5e-05 to 0.008 M, concentration(unknown compound) 1e-07 M, concentration(Mg2+) 0.011 M, Km(ATP) 0.00034 ± 7e-05 M

Reaction: ATP + H2O + L-Glutamine <-> Phosphate + AMP + N5-Phospho-L-glutamine (SABIO-RK)
KEGG Reaction: R11941
MetaNetX Reaction: MNXR170535
Rhea Reaction: 55581
MetaCyc Reaction: RXN-18998